ZNHIT6 (zinc finger, HIT-type containing 6)
Signalling relations curated in SPIKE. Organism: Homo sapiens.

- Interacts with: EHMT2 (Y2H) [PMID 16189514]; CELSR2 (Y2H) [PMID 16169070]; APOM (Y2H) [PMID 16169070]; SMAD2 (Y2H) [PMID 15231748]